Pathway figure: STING Signaling and Skin Cancers
Paper: STING Signaling and Skin Cancers. Sayaka Sato, et al. Cancers (Basel). 2021 Nov;13(22):5603. PMC8615888, F1
Automatic matches of the figure's words to Homo sapiens gene names (unchecked): SOX2, NLRX1, CGAS, IRF3
Automatic matches of the figure's words to Mus musculus gene names (unchecked): Sox2, Nlrx1, Cgas, Irf3

Caption: Pathway of STING signaling and anti-tumor immunity. Cytosolic DNA triggers the activation of cGAS-cGAMP-STING signaling. Cytosolic DNA is detected by a DNA sensor protein, cGAS, which enhances the synthase of 2′3′-cyclic GMP-AMP (2′3′-cGAMP). cGAMP plays as a second messenger for the activation of STING. Bacteria can also generate CDNs and activate STING independently of cGAS. STING activates transcription factors IRF3 and STAT6 through TBK1 and promotes the gene transcription of type I IFN. DNA: deoxyribonucleic acid, cGAS: cyclic GMP-AMP synthase, CDNs: cyclic dinucleotides, STING: Stimulator of IFN genes; TBK1: tank binding kinase 1; IRF3: interferon regulatory factor 3, NF-kB: nuclear factor-kappa B; IFN: interferon; SOX: SRY-box transcription factors; NLRX1: NLR Family Member X1.
